gallotannin biosynthesis

Organisms with evidence: not recorded in this copy
Source: MetaCyc

Reactions in order:
1. 1,2,3,4,6-pentagalloylglucose + 1-O-galloyl-β-D-glucose => 2-O-digalloyl-1,3,4,6-tetra-O-β-D-galloylglucose + D-glucopyranose (EC 2.3.1.-; RXN-8723)
   no enzyme is linked to this step in the database
2. 2-O-digalloyl-1,3,4,6-tetra-O-β-D-galloylglucose + 1-O-galloyl-β-D-glucose => 2,3-O-digalloyl-1,4,6-tri-O-β-D-galloylglucose + D-glucopyranose (EC 2.3.1.-; RXN-8724)
   enzyme: β-glucogallin: 2-O-digalloyl-1,2,4,6-tetra-O-galloylglucose O-galloyltransferase, gene not recorded (protein β-glucogallin: 3-O-trigalloyl-1,2,4,6-tetra-O-galloylglucose O-galloyltransferase)
3. 2-O-digalloyl-1,3,4,6-tetra-O-β-D-galloylglucose + 1-O-galloyl-β-D-glucose => 2,4-O-digalloyl-1,3,6-tri-O-β-D-galloylglucose + D-glucopyranose (EC 2.3.1.-; RXN-8725)
   enzyme: β-glucogallin: 2-O-digalloyl-1,3,4,6-tetra-O-β-D-galloylglucose O-galloyltransferase, gene not recorded (protein β-glucogallin: 3-O-trigalloyl-1,2,4,6-tetra-O-galloylglucose O-galloyltransferase)
   follows step 1
4. 1,2,3,4,6-pentagalloylglucose + 1-O-galloyl-β-D-glucose => 3-O-digalloyl-1,2,4,6-tetra-O-β-D-galloylglucose + D-glucopyranose (EC 2.3.1.-; RXN-8722)
   enzyme: β-glucogallin: 1,2,3,4,6-pentagalloyl-β-D-glucose (3-O-digalloyl)-galloyltransferase, gene not recorded (protein galloyltransferase C subunit)
5. 3-O-digalloyl-1,2,4,6-tetra-O-β-D-galloylglucose + 1-O-galloyl-β-D-glucose => 3-O-trigalloyl-1,2,4,6-tetra-O-β-D-galloylglucose + D-glucopyranose (EC 2.3.1.-; RXN-8726)
   enzyme: β-glucogallin: 3-O-digalloyl-1,2,4,6-tetra-O-galloylglucose 3-O-galloyltransferase, gene not recorded
   enzyme: β-glucogallin: hexagalloylglucose 3-O-galloyltransferase, gene not recorded
6. 1,2,3,4,6-pentagalloylglucose + 1-O-galloyl-β-D-glucose => 4-O-digalloyl-1,2,3,6-tetra-O-β-D-galloylglucose + D-glucopyranose (EC 2.3.1.-; RXN-8721)
   enzyme: β-glucogallin: 1,2,3,4,6-pentagalloyl-β-D-glucose (4-O-digalloyl)-galloyltransferase, gene not recorded (protein β-glucogallin: 1,2,3,4,6-pentagalloyl-β-D-glucose (2,4-O-digalloyl)-galloyltransferase)
7. 4-O-digalloyl-1,2,3,6-tetra-O-β-D-galloylglucose + 1-O-galloyl-β-D-glucose => 2,4-O-digalloyl-1,3,6-tri-O-β-D-galloylglucose + D-glucopyranose (EC 2.3.1.-; RXN-8727)
   enzyme: β-glucogallin:4-O-digalloyl-1,2,3,6-tetra-O-β-D-galloylglucose(2,4-O-digalloyl)-galloyltransferase, gene not recorded (protein β-glucogallin: 1,2,3,4,6-pentagalloyl-β-D-glucose (2,4-O-digalloyl)-galloyltransferase)

Identifier: PWY-5477
Pathway class: Gallotannin Biosynthesis
Part of: superpathway of hydrolyzable tannin biosynthesis
Linked pathways: 1,2,3,4,6-pentagalloylglucose -> pentagalloylglucose biosynthesis
Expected taxonomic range: Saxifragales; asterids; rosids
Expected taxonomic range: Saxifragales; asterids; rosids
